CPD1G-252 (cpd26580) in ModelSEED biochemistry

formula C70H129N5O9P, charge -1; SMILES CCCCCCCCCCCCCCCCCCC(C)C(CCCCCCCCCCCCCCCC(C)C1CC1CCCCCCCCCCCCCCCCCC(=O)OP(=O)([O-])OC[C@H]1O[C@@H](n2cnc3c(N)ncnc32)[C@H](O)[C@@H]1O)OC; InChIKey GFCMIDIMFCTAQL-ANSBXWRMSA-M

Synonyms: a trans-methoxy-C60-meroacyl-adenylate

MetaCyc CPD1G-252

Formed in:
- ATP + a trans-methoxy-C60-meroacyl-[acp] <=> ADP + Phosphate + ACP + CPD1G-252 (rxn26650, EC 2.3.1.86)
- H2O + ATP + a trans-methoxy-C60-meroacyl-[acp] <=> PPi + ACP + CPD1G-252 (rxn43424)
Consumed in:
- CPD1G-252 + 2-carboxyl-cerotoyl-CoA <=> CoA + AMP + 2-carboxyl-cerotoyl-pks13 + trans-methoxy-meroacyl-pks13 (rxn26614, EC 2.1.1.-)
- H+ + RH + CPD1G-252 + 2-carboxyl-cerotoyl-CoA <=> CoA + CO2 + AMP + 3-oxo-C86-trans-methoxy-mycolate-pks13 (rxn44654)